Pathway: phosphatidylethanolamine biosynthesis
Organism: Alteromonas mediterranea (strain DSM 17117 / CIP 110805 / LMG 28347 / Deep ecotype)

Class: Phospholipid metabolism

Sub-pathway: phosphatidylethanolamine from CDP-diacylglycerol
Step 2 of 2: Phosphatidylserine decarboxylase proenzyme, gene psd (MADE_1002750), UniProt B4S0J5, EC 4.1.1.65
  a 1,2-diacyl-sn-glycero-3-phospho-L-serine + H(+) = a 1,2-diacyl-sn-glycero-3-phosphoethanolamine + CO2 [RHEA:20828]
  Cofactors: pyruvate
  Location: Cell membrane; Peripheral membrane protein
  Function: Catalyzes the formation of phosphatidylethanolamine (PtdEtn) from phosphatidylserine (PtdSer).
  Evidence for the pathway: by sequence model
